Caption: (a) Modular pathway construction for scopolamine biosynthesis in yeast. Enzyme/protein color scheme: orange, yeast (overexpressed); green, plant; purple, bacteria; red, other eukaryote; grey, spontaneous/non-enzymatic. Red boxes indicate disrupted yeast proteins; dotted lines/solid line of vacuole membrane delineate functional biosynthetic modules. Enzymes: Arg2p, glutamate N-acetyltransferase; Car1p, arginase; AsADC, Avena sativa arginine decarboxylase; speB, agmatine ureohydrolase; Spe1p, ornithine decarboxylase; Fms1p, polyamine oxidase; Meu1p, methylthioadenosine phosphorylase; Oaz1p, ornithine decarboxylase antizyme-1; AbPMT1/DsPMT1, Atropa belladonna/Datura stramonium putrescine N-methyltransferase 1; DmMPO1ΔC-PTS1, Datura metel N-methylputrescine oxidase 1 with peroxisome targeting sequence 1 and truncated C-terminus; AbPYKS, A. belladonna pyrrolidine ketide synthase; AbCYP82M3, A. belladonna tropinone synthase; AtATR1, Arabidopsis thaliana NADP+-cytochrome P450 reductase; DsTR1, D. stramonium tropinone reductase I; Hfd1p/Ald2p-Ald5p, aldehyde dehydrogenases; Aro8p/Aro9p, aromatic amino acid aminotransferases; WfPPR, Wickerhamia fluorescens 3-phenylpyruvate reductase; AbUGT, A. belladonna UDP-glucosyltransferase 84A27; Egh1p, steryl-β-glucosidase; DsRed-AbLS, Discosoma sp. red fluorescent protein fused to the N-terminus of A. belladonna littorine synthase; NtJAT1, Nicotiana tabacum jasmonate-inducible alkaloid transporter 1; AbCYP80F1, A. belladonna littorine mutase; DsHDH, D. stramonium hyoscyamine dehydrogenase; DsH6H, D. stramonium hyoscyamine 6β-hydroxylase/dioxygenase. (b) PLA production in yeast engineered for expression of phenylpyruvate reductases (PPRs) or lactate dehydrogenases (LDHs). Heterologous enzymes or negative control (BFP) were expressed from low-copy plasmids in strain CSY1251. (c) Multiple reaction monitoring (MRM) and extracted ion chromatogram (EIC) traces from culture media of yeast engineered for step-wise reconstitution of PLA glucoside biosynthesis via Module III. Chromatogram traces are representative of three biological replicates. (d) Relative PLA glucoside titers in yeast engineered for overexpression of UDP-glucose biosynthetic enzymes. Enzymes or negative control (BFP) were expressed from low-copy plasmids in strain CSY1288. (e) Relative PLA glucoside titers in CSY1288 with disruptions to endogenous glucosidases. For d and e, PLA glucoside accumulation was compared using relative titers due to lack of an authentic chemical standard. Strains were cultured for 72 h before LC-MS/MS analysis of metabolites in culture supernatant. Data in b, d, and e represent the mean of n = 3 biologically independent samples (open circles), error bars show standard deviation. Student’s two-tailed t-test: *P < 0.05, **P < 0.01, ***P < 0.001. Statistical significance is shown relative to controls. Exact P-values are in .
Paper: Biosynthesis of medicinal tropane alkaloids in yeast. Prashanth Srinivasan, et al. Nature. ;585(7826):614-619. PMC7529995, F1
Pathway figure: Engineered biosynthetic pathway for de novo production of scopolamine in yeast and optimization of PLA-glucoside biosynthesis
